A lipid-related gene of Arabidopsis thaliana (LIPID MAPS Proteome Database).

GO function: hydrolase activity, acting on ester bonds (IEA)
GO process: GPI anchor metabolic process (IEA); intracellular protein transport (IEA)
Domains: Alpha/Beta hydrolase fold; Armadillo-type fold; GPI inositol-deacylase PGAP1-like

Together, these records describe AT4G34310, alpha/beta-Hydrolases superfamily protein (Arabidopsis thaliana).